Text mining of the figure suggests these Homo sapiens genes: SMAD9, AR, STAT3, SMAD2, SP1, RELA, EP300, SMAD3, JUN, BRCA1, RB1, ESR1, CREBBP, TP53

Caption: (A) Two sets of peripheral proteins (blue and red) with the same core proteins (green) are shown. In this example, most of the proteins were related to cancer development. However, the proteins that participate in blue peripherals and red peripherals had different functions. Genes in the clusters: AKT1: v-akt murine thymoma viral oncogene homolog 1; AR: Androgen receptor; BRCA1: Breast cancer 1, early onset; CREBBP: CREB-binding protein; CTNNB1: Catenin (cadherin-associated protein), beta 1, 88 kDa; EP300: E1A-binding protein p300; ESR1: Estrogen receptor 1; JUN: Jun proto-oncogene; RB1: Retinoblastoma 1; RELA: v-rel avian reticuloendotheliosis viral oncogene homolog A; SMAD1: SMAD family member 1; SMAD2: SMAD family member 2; SMAD3: SMAD family member 3; SMAD4: SMAD family member 4; SP1: Sp1 transcription factor; STAT3: Signal transducer and activator of transcription 3 (acute-phase response factor); TP53: Tumor protein p53; UBE2I: Ubiquitin-conjugating enzyme E2I (B) Most of the core-proteins (green) were involved in the Wnt signaling pathway, which is related to cancer, generally; however, peripheral-proteins involved specific cancer development pathways. Genes in the clusters: AKT1: v-akt murine thymoma viral oncogene homolog 1; AR: Androgen receptor; BRCA1: Breast cancer 1, early onset; CREBBP: CREB-binding protein; CTNNB1: Catenin (cadherin-associated protein), beta 1, 88 kDa; EP300: E1A-binding protein p300; ESR1: Estrogen receptor 1; JUN: Jun proto-oncogene; MAPK1: Mitogen-activated protein kinase 1; RB1: Retinoblastoma 1; SMAD1: SMAD family member 1; SMAD2: SMAD family member 2; SMAD3: SMAD family member 3; SMAD4: SMAD family member 4; SMAD9: SMAD family member 9; SP1: Sp1 transcription factor; STAT3: Signal transducer and activator of transcription 3 (acute-phase response factor); TGFBR1: Transforming growth factor, beta receptor 1; TP53: Tumor protein p53; UBE2I: Ubiquitin-conjugating enzyme E2I
Paper: NCMine: Core-peripheral based functional module detection using near-clique mining. Shu Tadaka, et al. Bioinformatics. 2016 Nov 15;32(22):3454-3460. PMC5181566, F3
Pathway figure: Two sets of peripheral proteins (blue and red) with the same core proteins (green) are shown
